Chlorpropamide
organism not stated, Comparative Toxicogenomics Database, MeSH D002747

Interactions in context:
- Chlorpropamide results in increased activity of and results in increased secretion of AVP protein (PMID 8928190)
